# Pexacerfont (USAN/INN)
KEGG drug D10022

## Properties
- Formula: C18H24N6O
- Exact mass: 340.2012
- Mol weight: 340.42

## Efficacy
- Antianxiety, Antidepressant, Corticotropin releasing hormone receptor 1 antagonist

## Targets
- CRHR1

## Pathways of the targets
- Neuroactive ligand-receptor interaction (hsa04080)

## Classification
- Target-based classification of drugs > G Protein-coupled receptors > Secretin receptor family > Corticotropin-releasing hormone > CRHR1

## Comment
- Treatment of major depressive disorder, enxiety and irritable bowel syndrome (IBS)

## Cross-references
- CAS: 459856-18-9
- PubChem: 135626743
- LigandBox: D10022
